Kremen1 (MGI:MGI:1933988)
Organism: Mus musculus
Type: Gene Ontology causal activity model

Other statements:
- Kremen1 (located in membrane) [PMID 11267660]